Reaction: S-adenosyl-L-homocysteine (MNXM1102167) + H(+) (MNXM1) + dTDP-4-O-demethyl-beta-L-noviose (MNXM731058) = dTDP-beta-L-rhamnose (MNXM1106112) + S-adenosyl-L-methionine (MNXM1363767)
Mass and charge balanced.
Compounds:
- S-adenosyl-L-homocysteine (MNXM1102167; chebi:57856), C14H20N6O5S, charge 0, SMILES NC1=NC=NC2=C1N=CN2[C@@H]1O[C@H](CSCC[C@H]([NH3+])C(=O)[O-])[C@@H](O)[C@H]1O
- H(+) (MNXM1; mnx:PROTON), H, charge 1, SMILES [H+]
- dTDP-4-O-demethyl-beta-L-noviose (MNXM731058; chebi:74153), C17H26N2O15P2, charge -2, SMILES CC1=CN([C@H]2C[C@H](O)[C@@H](COP(=O)([O-])OP(=O)([O-])O[C@H]3OC(C)(C)[C@H](O)[C@@H](O)[C@H]3O)O2)C(=O)NC1=O
- dTDP-beta-L-rhamnose (MNXM1106112; chebi:57510), C16H24N2O15P2, charge -2, SMILES CC1=CN([C@H]2C[C@H](O)[C@@H](COP(=O)([O-])OP(=O)([O-])O[C@H]3O[C@@H](C)[C@H](O)[C@@H](O)[C@H]3O)O2)C(=O)NC1=O
- S-adenosyl-L-methionine (MNXM1363767; chebi:59789), C15H23N6O5S, charge 1, SMILES C[S+](CC[C@H]([NH3+])C(=O)[O-])C[C@H]1O[C@@H](N2C=NC3=C2N=CN=C3N)[C@H](O)[C@@H]1O

The same reaction in each source database:
- ModelSEED: S-Adenosyl-L-methionine + dTDP-rhamnose = S-Adenosyl-homocysteine + H+ + dTDP-5-dimethyl-L-lyxose

Names: R06750

Source identifiers: ModelSEED rxn04577
MetaNetX MNXR134741
